# S-adenosyl-L-methionine:nocardicin-G 3-amino-3-carboxypropyltransferase
KEGG reaction R10881

## Equation
S-Adenosyl-L-methionine + Nocardicin G <=> 5'-Methylthioadenosine + Isonocardicin C

## Compounds
  S-Adenosyl-L-methionine (C00019, C15H22N6O5S)
  5'-Methylthioadenosine (C00170, C11H15N5O3S)
  Isonocardicin C (C17352, C23H26N4O8)
  Nocardicin G (C17355, C19H19N3O6)

## Substrate-product pairs
  S-Adenosyl-L-methionine / 5'-Methylthioadenosine (RC00021)
  Isonocardicin C / Nocardicin G (RC01372)

## Pathways
  Monobactam biosynthesis (map00261)
  Metabolic pathways (map01100)
  Biosynthesis of secondary metabolites (map01110)

## Modules
  Nocardicin A biosynthesis, L-pHPG + arginine + serine => nocardicin A (M00736)

## Enzymes
  isonocardicin synthase (EC 2.5.1.38)

## Orthologs
  isonocardicin synthase (nat, K19104)

## Cross-references
  RHEA: 49711
